Fmr1os human PMID:17921506
Organism: Mus musculus
Type: Gene Ontology causal activity model
Gene products: Fmr1os

Other statements:
- Fmr1os (located in cytoplasm) [PMID 17921506]